MNXR130177: unspecific monooxygenase

Reaction: (9Z,12Z)-octadecadienoate (MNXM1108069) + O2 (MNXM735438) + NADPH (MNXM738702) = Hydroxylated linoleate (MNXM167962) + NADP(+) (MNXM5) + H2O (WATER)
Not balanced or not checked.
Compounds:
- (9Z,12Z)-octadecadienoate (MNXM1108069; chebi:30245), C18H31O2, charge -1, SMILES CCCCC/C=C\C/C=C\CCCCCCCC(=O)[O-]
- O2 (MNXM735438; chebi:15379), O2, charge 0, SMILES O=O
- NADPH (MNXM738702; chebi:57783), C21H26N7O17P3, charge -4, SMILES NC(=O)C1=CN([C@@H]2O[C@H](COP(=O)([O-])OP(=O)([O-])OC[C@H]3O[C@@H](N4C=NC5=C4N=CN=C5N)[C@H](OP(=O)([O-])[O-])[C@@H]3O)[C@@H](O)[C@H]2O)C=CC1
- Hydroxylated linoleate (MNXM167962; sabiorkM:26110)
- NADP(+) (MNXM5; chebi:58349), C21H25N7O17P3, charge -3, SMILES NC(=O)C1=CC=C[N+]([C@@H]2O[C@H](COP(=O)([O-])OP(=O)([O-])OC[C@H]3O[C@@H](N4C=NC5=C4N=CN=C5N)[C@H](OP(=O)([O-])[O-])[C@@H]3O)[C@@H](O)[C@H]2O)=C1
- H2O (WATER; mnx:WATER), H2O, charge 0, SMILES [H]O[H]
EC numbers: 1.14.14.1 (unspecific monooxygenase)

The same reaction in each source database:
- SABIO-RK 10949: H+ + NADPH + O2 + Linoleate = H2O + NADP+ + Hydroxylated linoleate
